Ortholog: doublesex- and mab-3-related transcription factor 3
KEGG ortholog K19490
Symbol: DMRT3

Functional classification
KEGG Orthology (KO) > Brite Hierarchies > Protein families: genetic information processing > Transcription factors
Transcription factors > Eukaryotic type > Other transcription factors > DMRT

Genes in model organisms
Homo sapiens (human): DMRT3
Mus musculus (house mouse): Dmrt3
Rattus norvegicus (rat): Dmrt3
Danio rerio (zebrafish): dmrt3a

Cross-references
GO: 0000987

References
Bellefroid EJ et al. Expanding roles for the evolutionarily conserved Dmrt sex transcriptional regulators during embryogenesis. Cell Mol Life Sci 70:3829-45 (2013) PMID:23463235
Hong CS et al. The function of Dmrt genes in vertebrate development: it is not just about sex. Dev Biol 310:1-9 (2007) PMID:17720152
